# BMS-265246
Type: synthetic organic

Targets:
cyclin dependent kinase 1 [CDK1] (inhibitor, inhibition, selective; pIC50 8.2; human; PMID 21216932)
cyclin dependent kinase 2 [CDK2] (inhibitor, inhibition, selective; pIC50 8.1; human; PMID 21216932)